Organism: Homo sapiens
Type: enzyme
EC: 2.3.1.57
Location: Cytoplasm
General function: Involved in N-acetyltransferase activity
Specific function: Enzyme which catalyzes the acetylation of polyamines. Substrate specificity: norspermidine = spermidine >> spermine > N(1)-acetylspermine > putrescine. This highly regulated enzyme allows a fine attenuation of the intracellular concentration of polyamines. Also involved in the regulation of polyamine transport out of cells. Acts on 1,3-diaminopropane, 1,5-diaminopentane, putrescine, spermidine (forming N(1)- and N(8)-acetylspermidine), spermine, N(1)-acetylspermidine and N(8)-acetylspermidine.
Domains: Acetyltransf_1 (PF00583)

Reactions:
Acetyl-CoA+an alkane-alpha,omega-diamine = Coenzyme A+an N-acetyldiamine (experimental data)
reaction R01154 (experimental data)

Pathways:
Arginine and proline metabolism (map00330); putrescine degradation

Associated metabolites:
N1-Acetylspermine; Acetyl-CoA; Putrescine; Coenzyme A; N-Acetylputrescine; Spermine (PMID 10978316, 11114236, 11166157, 11171097, 11709547, 10986239); Spermidine; Norspermidine; N1-Acetylspermidine

Gene Ontology:
Biological process: small molecule metabolic process; regulation of cell proliferation; polyamine biosynthetic process; angiogenesis; putrescine catabolic process
Cellular component: cytosol
Function: catalytic activity; transferase activity; transferase activity, transferring acyl groups; transferase activity, transferring acyl groups other than amino-acyl groups; acyltransferase activity; acetyltransferase activity; n-acetyltransferase activity
Molecular function: diamine N-acetyltransferase activity; spermidine binding
Process: metabolic process

References:
PMID 15489334, PMID 19608861, PMID 1985966, PMID 1652956, PMID 1417826, PMID 8573111, PMID 2241897, PMID 16455797, PMID 17516632, PMID 16544326, PMID 9341865, PMID 12215835

Protein: Diamine acetyltransferase 1 (gene SAT1, UniProt P21673, HMDBP00029, locus Xp22.1); also called Polyamine N-acetyltransferase 1, Putrescine acetyltransferase, SSAT, SSAT-1, Spermidine/spermine N(1)-acetyltransferase 1